Schematic of growth hormone and IGF-1 axis
Spatiotemporal Regulation of Insulin-Like Growth Factor-1 and Its Receptor in the Brain: Is There a Role for Growth Hormone?. Sarah M. Gray, et al. Endocrinology. 2017 Feb 1;158(2):229-232. PMC5413082, F1

Schematic of growth hormone and IGF-1 axis. At the hypothalamus, GHRH and somatostatin (SS) regulate GH release from the anterior pituitary. GH action at the liver stimulates IGF-1 secretion, which can act on peripheral tissues. Ghrelin is secreted from the stomach and promotes GH secretion through direct action at the pituitary or indirectly through its actions on hypothalamic regulatory hormones. Circulating IGF-1 from the liver enters the hippocampus and has actions described by Trueba-Saiz et al. (). It is unknown how circulating GH, ghrelin, or IGF-1 may affect hippocampal GH or GH-R. It is also unknown how circulating GH and ghrelin may affect the pathway described by Trueba-Saiz et al. (). Canonical signaling cascades are shown with solid lines. An arrowhead indicates stimulation, and a bar-headed lines indicates inhibition. Unknown actions of hippocampal GH and GH-R are surrounded by dashed lines. Additionally, unknown signaling cascades are indicated by dashed lines.

Candidate Homo sapiens genes, from OCR of the figure and alias matching: GHRH, IGF1, IGF1R, GHR
